Schematic representation elucidating the transformations in the metabolic pathways of lipid metabolites amid ARDS
Metabolic Regulation in Acute Respiratory Distress Syndrome: Implications for Inflammation and Oxidative Stress. Lixia Yue, et al. Int J Chron Obstruct Pulmon Dis. 2025;20(NA). PMC11846517, F2

A schematic representation elucidating the transformations in the metabolic pathways of lipid metabolites amid ARDS. The metabolic pathways of lipidic substances, including eicosanoids, phospholipids, and phospholipidic cells, are notably transformed during ARDS. This diagram broadly illustrates that lipid constituents of the cellular membrane are compromised by various provocateurs, including oxygen-free radicals, leading to a perturbation and decomposition of lipid metabolism. This results in the generation of pro-inflammatory and ROS-inducing lipid secondary metabolites, in turn exacerbating DNA damage and cellular membrane detriment. Refer the main text for additional information
